Organism: Vibrio harveyi (Beneckea harveyi)

Member: Acyl carrier protein, gene acpP, UniProt P0A2W3
  Location: Cytoplasm
  Function: Carrier of the growing fatty acid chain in fatty acid biosynthesis.
  Evidence for the pathway: by sequence model
Member: 3-oxoacyl-[acyl-carrier-protein] synthase 2, gene fabF, UniProt P55338, EC 2.3.1.179
  a fatty acyl-[ACP] + malonyl-[ACP] + H(+) = a 3-oxoacyl-[ACP] + holo-[ACP] + CO2 [RHEA:22836]
  (9Z)-hexadecenoyl-[ACP] + malonyl-[ACP] + H(+) = 3-oxo-(11Z)-octadecenoyl-[ACP] + holo-[ACP] + CO2 [RHEA:55040]
  Function: Involved in the type II fatty acid elongation cycle. Catalyzes the elongation of a wide range of acyl-ACP by the addition of two carbons from malonyl-ACP to an acyl acceptor. Can efficiently catalyze the conversion of palmitoleoyl-ACP (cis-hexadec-9-enoyl-ACP) to cis-vaccenoyl-ACP (cis-octadec-11-enoyl-ACP), an essential step in the thermal regulation of fatty acid composition.
  Evidence for the pathway: by similarity
Member: 3-oxoacyl-[acyl-carrier-protein] reductase FabG, gene fabG, UniProt P55336, EC 1.1.1.100
  a (3R)-hydroxyacyl-[ACP] + NADP(+) = a 3-oxoacyl-[ACP] + NADPH + H(+) [RHEA:17397]
  Function: Catalyzes the NADPH-dependent reduction of beta-ketoacyl-ACP substrates to beta-hydroxyacyl-ACP products, the first reductive step in the elongation cycle of fatty acid biosynthesis.

Pathway: fatty acid biosynthesis (lipid metabolism) in Vibrio harveyi (Beneckea harveyi).
